Pathway figure: Network Topologies Decoding Cervical Cancer
Paper: Network Topologies Decoding Cervical Cancer. Sarika Jalan, et al. PLoS One. 2015;10(8):e0135183. PMC4550414, Fig 5
Automatic matches of the figure's words to Homo sapiens gene names (unchecked): VEGFA, MTOR, CDK4, CCND1

Caption: The Figure depicted how HPV induced p53 imbalance and regulated the expression of VEGF and PI3K/Akt pathway which in turn leads survival of cells and angiogenesis in cervical cancer.
